Olfr959 (MGI:MGI:3030793)
GO-CAM causal activity model. Organism: Mus musculus.

Annotated activities:
- Or10d1 acts causally upstream of or within G protein-coupled receptor signaling pathway [PMID 14611657]
- Or10d1 acts causally upstream of or within sensory perception of smell [PMID 14611657]
- Or10d1 has olfactory receptor activity [PMID 14611657]
Other statements:
- Or10d1 (located in membrane) [PMID 14611657]